Functions of PGs and their subtypes
Targeting cell signaling in allergic asthma. Seyyed Shamsadin Athari. Signal Transduct Target Ther. 2019;4:45. PMC6799822, F2

The functions of PGs and their subtypes. The subtypes of PGs have main roles in the pathophysiology of asthma. New drugs have been designed to target the PG pathway. DP2 receptor activation induces the production of proinflammatory cytokines, as well as the migration of eosinophils to the airways

Text mining of the figure suggests these Homo sapiens genes: PLA2G4C, PLA2G7, PLA2G2D, PLA2G4D, PLA2G2E, PLA2G2C, PLA2G3, PLA2G1B, MAPK1, MAPK3, IL13, IL4, IL5, HPGDS, AP1S2, PLA2G2A, PLA2G4A, RHOA, PLA2G2F, PLA2G12A, PLA2G6, PLA2G10, PLA2G12B, PLA2G5
